Fosl2 mouse PMID:15509771
Organism: Mus musculus
Type: Gene Ontology causal activity model

Activities:
1. activity of Fosl2 [PMID 15509771]
   is causally upstream of or within multicellular organism growth [PMID 15509771]

2. activity of Fosl2 [PMID 15509771]
   is causally upstream of or within chondrocyte proliferation [PMID 15509771]

3. activity of Fosl2 [PMID 15509771]
   is causally upstream of or within bone mineralization [PMID 15509771]

4. activity of Fosl2 [PMID 15509771]
   is causally upstream of or within growth plate cartilage development [PMID 15509771]

5. activity of Fosl2 [PMID 15509771]
   is causally upstream of or within chondrocyte differentiation [PMID 15509771]

6. activity of Fosl2 [PMID 15509771]
   is causally upstream of or within cartilage development [PMID 15509771]

Gene products: Fosl2